Pathway: peptidoglycan recycling
Organism: Shewanella baltica (strain OS223)

Class: Cell wall biogenesis

Member: Anhydro-N-acetylmuramic acid kinase, gene anmK (Sbal223_3145), UniProt B8EBT5, EC 2.7.1.170
  1,6-anhydro-N-acetyl-beta-muramate + ATP + H2O = N-acetyl-D-muramate 6-phosphate + ADP + H(+) [RHEA:24952]
  Function: Catalyzes the specific phosphorylation of 1,6-anhydro-N-acetylmuramic acid (anhMurNAc) with the simultaneous cleavage of the 1,6-anhydro ring, generating MurNAc-6-P. Is required for the utilization of anhMurNAc either imported from the medium or derived from its own cell wall murein, and thus plays a role in cell wall recycling.
  Evidence for the pathway: by sequence model
